TRPV1 homotetramer
Homo sapiens, CORUM

The first member of the TRPV family is TRPV1. It is a non-selective cation channel that is expressed in many tissues, especially in the dorsal root ganglion of the spinal cord, hypothalamus, and hippocampus. Activation of TRPV1 promotes neuropeptides release, neuroinflammation, pain, and body temperature regulation (PMID: 35483477).

Functions: voltage-gated calcium channel activity; temperature-gated ion channel activity
Disease: TRPV1, represents one of the most sought-after pain therapy targets. The need for selective TRPV1 inhibitors extends beyond pain treatment, to other diseases associated with this channel, including psychiatric disorders.
Drugs: TRPV1 and TRPA1 were activated by paracetamol in vivo (PMID: 32051870). TRPV1 is a non-selective cation channel; when it is activated by capsaicin, sodium and calcium ions flowing through TRPV1 into the cell to depolarize nociceptive neurons, leading to action potential firing and finally the sensation of spiciness (PMID: 9349813). Capsaicin binds to a pocket formed by the channel’s transmembrane segments, where it takes a “tail-up, head-down” configuration. Binding is mediated by both hydrogen bonds and van der Waals interactions. Upon binding, capsaicin stabilizes the open state of TRPV1 by “pull-and-contact” with the S4-S5 linker (PMID: 28044278) At physiological concentrations, CBD (cannabidiol) inhibits TRPV1 signaling by a dual mechanism: the first by inhibiting the adenylyl cyclase – cAMP pathway, which is essential for maintaining TRPV1 sensitization. The second pathway likely involves calcineurin-mediated TRPV1 inhibition. Both mechanisms may underlie nociceptor desensitization and the therapeutic effect of CBD in animal models and patients with acute and chronic pain (PMID: 32982390). Assuming the CBD binding site in TRPV1 is the same as that of TRPV2, this orientation of tyrosine would likely have minimal impact in the binding affinity of CBD, especially due to the reported role of Y634 in TRPV2 as a hydrophobic shield from water in the pore. Due to this, it is possible that Y672 in TRPV1 is still providing some degree of hydrophobic shielding for CBD should it bind in the same location, while the lipophilic interactions via L577 and surrounding lipophilic residues remain intact (PMID: 33362478).
Cell line: HEK293 cells
Purification: electron microscopy
Reference: PMID 37117175

Subunits (1):
- TRPV1 (transient receptor potential cation channel subfamily V member 1): Transient receptor potential cation channel subfamily V member 1; 4 copies
